Flagellin (fliC, UniProt P04949)

Organism: Escherichia coli K-12

Function:
Flagellin is the subunit protein which polymerizes to form the filaments of bacterial flagella.

Regulation:
Flagellin activates (+) Toll-like receptor 5